# thiaminase (transcriptional activator TenA)
KEGG ortholog K03707
Symbol: tenA
EC: 3.5.99.2

[Reactions catalysed]
* Thiamine + H2O <=> 4-Amino-5-hydroxymethyl-2-methylpyrimidine + 5-(2-Hydroxyethyl)-4-methylthiazole + H+ (R02133)
* 4-Amino-5-aminomethyl-2-methylpyrimidine + H2O <=> 4-Amino-5-hydroxymethyl-2-methylpyrimidine + Ammonia (R09993)

[Pathways]
* Thiamine metabolism (map00730)
* Metabolic pathways (map01100)
* Biosynthesis of cofactors (map01240)

[Functional classification]
* KEGG Orthology (KO) > Brite Hierarchies > Protein families: genetic information processing > Transcription factors
* Enzymes > 3. Hydrolases > 3.5  Acting on carbon-nitrogen bonds, other than peptide bonds > 3.5.99  In other compounds > 3.5.99.2  aminopyrimidine aminohydrolase
* Transcription factors > Prokaryotic type > Other transcription factors > Others

[Genes in model organisms]
* Bacillus subtilis subsp. subtilis 168: tenA

[Cross-references]
* COG: COG0819
* GO: 0050334

[References]
* Pang AS et al. Cloning and characterization of a pair of novel genes that regulate production of extracellular enzymes in Bacillus subtilis. J Bacteriol 173:46-54 (1991) PMID:1898926
* Toms AV et al. Structural characterization of the regulatory proteins TenA and TenI from Bacillus subtilis and identification of TenA as a thiaminase II. Biochemistry 44:2319-29 (2005) doi:10.1021/bi0478648
